Candidate Mus musculus genes, from OCR of the figure and alias matching: Mtor, Atg5, Lp1

Caption: Phytochemicals modulate autophagy-mediated cell death in gastric cancer. Different naturally occurring molecules are regulated ER stress, p38, p53, ATG gene, COX-2, and mTOR pathway, which modulate autophagy in gastric cancer. Each compound is well-described in the text.
Paper: Potential Therapeutic Action of Autophagy in Gastric Cancer Managements: Novel Treatment Strategies and Pharmacological Interventions. Md. Ataur Rahman, et al. Front Pharmacol. 2021;12:813703. PMC8834883, F5
Pathway figure: Therapeutic Action of Autophagy in Gastric Cancer Managements: Novel Treatment Strategies and Pharmacological Interventions
